Curated chemical-gene interactions, Comparative Toxicogenomics Database
Organism: Gallus gallus

Effects on cell and tissue processes:
- the compound inhibits the reaction [maduramicin results in increased negative regulation of cell population proliferation], in Myocytes, Cardiac, Cells, Cultured (PMID 29580986)
- the compound inhibits the reaction [maduramicin results in increased positive regulation of apoptotic process], in Myocytes, Cardiac, Cells, Cultured (PMID 29580986)

Compound: benzyloxycarbonyl-valyl-alanyl-aspartyl-fluoromethane (MeSH C103712)
